CWH41, Cwh41p (Saccharomyces cerevisiae S288c)
==============================================

Lipid-related gene in the LIPID MAPS Proteome Database (LMP007125). Gene ID 852857. UniProt P53008.

Synonyms: DER7; GLS1
Alternate names: Cwh41p
EC Number: 3.2.1.106
Catalytic Activity: Exohydrolysis of the non-reducing terminal glucose residues in the mannosyl-oligosaccharide Glc(3)Man(9)GlcNAc(2).
Function: Cleaves the distal alpha 1,2-linked glucose residue from the Glc(3)Man(9)GlcNAc(2) oligosaccharide precursor highly specifically. Seems to play a role in beta-1,6-glucan synthesis.
Pathway: Glycan metabolism; N-glycan degradation.
Similarity: Belongs to the glycosyl hydrolase 63 family. {ECO:0000305}.
Subcellular Location: Endoplasmic reticulum membrane; Single-pass type II membrane protein.
KEGG pathways: N-Glycan biosynthesis; Protein processing in endoplasmic reticulum
GO function: mannosyl-oligosaccharide glucosidase activity (IDA)
GO process: fungal-type cell wall biogenesis (IMP); oligosaccharide metabolic process (IEA); protein N-linked glycosylation (IMP)
GO component: endoplasmic reticulum membrane (IDA); integral component of membrane (IEA)
Domains: Glycoside hydrolase, family 63; Six-hairpin glycosidase-like